Lipoprotein biosynthesis (N-acyl transfer) in Methylococcus capsulatus (strain ATCC 33009 / NCIMB 11132 / Bath)

Class: Protein modification

Member: Apolipoprotein N-acyltransferase, gene lnt (MCA1455), UniProt Q608N5, EC 2.3.1.269
  N-terminal S-1,2-diacyl-sn-glyceryl-L-cysteinyl-[lipoprotein] + a glycerophospholipid = N-acyl-S-1,2-diacyl-sn-glyceryl-L-cysteinyl-[lipoprotein] + a 2-acyl-sn-glycero-3-phospholipid + H(+) [RHEA:48228]
  Location: Cell inner membrane; Multi-pass membrane protein
  Evidence for the pathway: by sequence model
